N-acetylneuraminate degradation in Staphylococcus aureus (strain MRSA252)

Class: Amino-sugar metabolism

Sub-pathway: D-fructose 6-phosphate from N-acetylneuraminate
Step 1 of 5: N-acetylneuraminate lyase, gene nanA (SAR0312), UniProt Q6GK01, EC 4.1.3.3
  aceneuramate = aldehydo-N-acetyl-D-mannosamine + pyruvate [RHEA:23296] PMID:23519810
  Location: Cytoplasm
  Evidence for the pathway: curator inference (PMID:23519810)
Step 3 of 5: N-acetylmannosamine-6-phosphate 2-epimerase, gene nanE (SAR0315), UniProt Q6GJZ8, EC 5.1.3.9
  an N-acyl-D-mannosamine 6-phosphate => an N-acyl-D-glucosamine 6-phosphate [RHEA:23932]
  aldehydo-N-acetyl-D-mannosamine 6-phosphate => N-acetyl-D-glucosamine 6-phosphate [RHEA:25257]
  Function: Epimerase involved in the degradation of sialic acid. Converts N-acetylmannosamine-6-phosphate (ManNAc-6-P) to N-acetylglucosamine-6-phosphate (GlcNAc-6-P).
  Evidence for the pathway: by sequence model
Step 5 of 5: Glucosamine-6-phosphate deaminase, gene nagB (SAR0573), UniProt Q6GJA0, EC 3.5.99.6
  alpha-D-glucosamine 6-phosphate + H2O = beta-D-fructose 6-phosphate + NH4(+) [RHEA:12172]
  Function: Catalyzes the reversible isomerization-deamination of glucosamine 6-phosphate (GlcN6P) to form fructose 6-phosphate (Fru6P) and ammonium ion.
  Evidence for the pathway: by sequence model
